Glycolysis / Gluconeogenesis

ModelSEED model template for human. Each reaction is followed by the functional roles that bring it into a model.

NADP + Ethanol <=> NADPH + H+ + Acetaldehyde (rxn00536; conditional)
  requires: alcohol dehydrogenase (NADP+) (EC 1.1.1.2) OR alcohol dehydrogenase [NAD(P)+] (EC 1.1.1.71)
TPP + Acetaldehyde <=> 2-Hydroxyethyl-ThPP (rxn00544; conditional)
  requires: Pyruvate decarboxylase (EC 4.1.1.1) OR pyruvate decarboxylase (EC 4.1.1.1)
NAD + Ethanol <=> NADH + H+ + Acetaldehyde (rxn00543; conditional)
  requires: Alcohol dehydrogenase (EC 1.1.1.1) OR alcohol dehydrogenase (EC 1.1.1.1) OR alcohol dehydrogenase [NAD(P)+] (EC 1.1.1.71)
Pyrroloquinoline-quinone + Ethanol <=> Acetaldehyde + PQQH2 (rxn03517; conditional)
  requires: alcohol dehydrogenase (cytochrome c) (EC 1.1.2.8)
D-Glucose <=> beta-D-Glucose (rxn01171; conditional)
  requires: Aldose 1-epimerase (EC 5.1.3.3)
ATP + beta-D-Glucose <=> ADP + H+ + beta-D-Glucose 6-phosphate (rxn01169; conditional)
  requires: Glucokinase (EC 2.7.1.2) OR Hexokinase (EC 2.7.1.1)
beta-D-Glucose 6-phosphate <=> D-fructose-6-phosphate (rxn02380; conditional)
  requires: Glucose-6-phosphate isomerase, archaeal II (EC 5.3.1.9) OR Glucose-6-phosphate isomerase (EC 5.3.1.9)
D-glucose-6-phosphate <=> beta-D-Glucose 6-phosphate (rxn01977; conditional)
  requires: Glucose-6-phosphate isomerase (EC 5.3.1.9)
H2O + Arbutin-6P => Quinol + beta-D-Glucose 6-phosphate (rxn03481; conditional)
  requires: 6-phospho-beta-glucosidase ascB (EC 3.2.1.86) OR 6-phospho-beta-glucosidase (EC 3.2.1.86)
Ursin + Protein N-pros-phosphohistidine <=> Arbutin-6P + Protein histidine (rxn06860; conditional)
H2O + Glucose-1-phosphate <=> Phosphate + alpha-D-Glucose (rxn15095; gapfilling)
ADP + alpha-D-Glucose => AMP + H+ + alpha-D-Glucose 6-phosphate (rxn15953; gapfilling)
alpha-D-Glucose 6-phosphate <=> beta-D-Glucose 6-phosphate (rxn31240; gapfilling)
beta-D-Glucose 6-phosphate <=> beta-D-Fructose 6-phosphate (rxn20522; gapfilling)
ATP + beta-D-Fructose 6-phosphate => ADP + H+ + beta-D-Fructose 1,6-bisphosphate (rxn15493; gapfilling)
beta-D-Fructose 1,6-bisphosphate <=> Glycerone-phosphate + Glyceraldehyde3-phosphate (rxn15116; gapfilling)
Glyceraldehyde3-phosphate <=> Glycerone-phosphate (rxn00747; conditional)
  requires: Glyceraldehyde-3-phosphate ketol-isomerase (EC 5.3.1.1) OR Triosephosphate isomerase (EC 5.3.1.1)
Ethanol + 2 Cytochrome cL <=> Acetaldehyde + 2 Reduced cytochrome cL (rxn15989; gapfilling)
H2O + NADP + Glyceraldehyde3-phosphate => NADPH + 2 H+ + 3-Phosphoglycerate (rxn00779; conditional)
  requires: Non-phosphorylating glyceraldehyde-3-phosphate dehydrogenase (NADP) (EC 1.2.1.9) OR glyceraldehyde-3-phosphate dehydrogenase (NADP+) (EC 1.2.1.9)
ATP + 3-Phosphoglycerate <=> ADP + 1,3-Bisphospho-D-glycerate (rxn01100; conditional)
  requires: Phosphoglycerate kinase (EC 2.7.2.3)
1,3-Bisphospho-D-glycerate <=> H+ + DPG (rxn01216; conditional)
  requires: bisphosphoglycerate mutase (EC 5.4.2.4)
H2O + DPG <=> Phosphate + 3-Phosphoglycerate (rxn01104; conditional)
NAD + Phosphate + Glyceraldehyde3-phosphate <=> NADH + H+ + 1,3-Bisphospho-D-glycerate (rxn00781; conditional)
  requires: NAD(P)-dependent glyceraldehyde 3-phosphate dehydrogenase archaeal (EC 1.2.1.59) OR NAD-dependent glyceraldehyde-3-phosphate dehydrogenase (EC 1.2.1.12)
NADPH + H+ + 1,3-Bisphospho-D-glycerate => NADP + Phosphate + Glyceraldehyde3-phosphate (rxn00782; conditional)
  requires: NAD(P)-dependent glyceraldehyde 3-phosphate dehydrogenase archaeal (EC 1.2.1.59) OR NADPH-dependent glyceraldehyde-3-phosphate dehydrogenase (EC 1.2.1.13)
H2O + Glyceraldehyde3-phosphate + Oxidizedferredoxin <=> 3 H+ + 3-Phosphoglycerate + Reducedferredoxin (rxn07191; conditional)
  requires: Glyceraldehyde-3-phosphate: ferredoxin oxidoreductase (EC 1.2.7.6)
H2O + beta-D-Fructose 1,6-bisphosphate <=> Phosphate + beta-D-Fructose 6-phosphate (rxn15494; gapfilling)
ADP + beta-D-Fructose 6-phosphate => AMP + H+ + beta-D-Fructose 1,6-bisphosphate (rxn15952; gapfilling)
ADP + beta-D-Glucose => AMP + H+ + beta-D-Glucose 6-phosphate (rxn15954; gapfilling)
alpha-D-Glucose <=> beta-D-Glucose (rxn27702; gapfilling)